Enzyme: WEE1 (WEE1 G2 checkpoint kinase)
Species: Homo sapiens
Database: iPTMnet

Substrates (phosphorylation sites) (3):
- CDK1 (cyclin dependent kinase 1): Y15 (HPRD); Y15 (RLIMS-P); Y15 (SIGNOR); Y15 (UniProt); PMID 16497976, 17016520, 18452278, 18669648, 18691976, 19413330, 19415658, 19651622, 19901323, 20058876, 20068231, 8084605 and 3 more
- CDK2 (cyclin dependent kinase 2): Y15 (HPRD); Y15 (SIGNOR); Y15 (UniProt); PMID 16497976, 17016520, 17389395, 18212344, 18452278, 18691976, 19664994, 7743995, 11029659, 1396589
- WEE1 (WEE1 G2 checkpoint kinase): T173 (HPRD); PMID 17192257, 18691976, 19651622
